Map3k8: innate immunity interactions
Curated in InnateDB. Organism: Mus musculus.

Map3k8 physically interacts with Tnip2 (physical interaction). coimmunoprecipitation, macrophage, bone marrow, PMID 15169888